Pathway figure: Design, synthesis, and biological evaluation of pyrroquinoline PNPs
Paper: Pseudonatural
Products
for Chemical Biology and Drug
Discovery. Luca C. Greiner, et al. J Med Chem. 2025 Jul 01;68(14). PMC12305498, F6
Candidate Homo sapiens genes, from OCR of the figure and alias matching: CPD, ATAD2B, BAZ2B, BRD1, SHH, TAF1, TBP, ALPL, GLI1, SMO

Caption: Design, synthesis, and biological evaluation of pyrroquinoline PNPs. a) Design of PQ PNPs 53 by combining NP fragments, pyrrolidine of kainic acid, and tetrahydroquinoline of virantmicin. PNPs with structure 50 contain an edge fusion of an aromatic ring and an aliphatic ring. b) Synthesis of PQ utilizing Lewis acid catalyzed Povarov reaction. c) Alpl gene expression declines in the presence of 1.5 μM purmorphamine (antagonist of Hh signaling pathway) and increasing Tafbromin (cis-diastereomer of 54) concentrations. d) BROMOscan panel profiling for isomeric mixture 54 at 10 μM. Data are percent inhibition of tracer binding to the respective bromodomain. e) Tafbromin exerts its inhibitory effect on osteoblast differentiation by selectively binding to BD2 of TAF1. This interaction reduces the expression of Hedgehog target genes Gli1 and Ptch1 and the osteogenic marker Alpl. Consequently, osteogenesis is suppressed, overcoming the inhibition of ribosome biogenesis. Figure 6e and caption 6d adapted from Patil et al. CC-BY-NC-ND 4.0
